SBML model, repository sybila/biodivine-lib-param-bn: hmox1_pathway (part 1 of 2)

Organism: Homo sapiens


Species
- Nrf2/Maf_complex: symbol csa2; levels 0-1
- BACH1/Maf_complex: symbol csa4; levels 0-1
- ALAS1:ALAS2_complex: symbol csa5; levels 0-1; fixed; UniProt P13196 ALAS1; UniProt P22557 ALAS2
- Ubiquitin Ligase Complex_complex_Cytosol: symbol csa8; levels 0-1; UniProt Q14145 KEAP1; UniProt Q15843 NEDD8; UniProt Q13618 CUL3; UniProt P62877 RBX1; UniProt Q16236 NFE2L2; InterPro IPR000608
- Ubiquitin Ligase Complex_complex_Cytosol: symbol csa10; levels 0-1; UniProt Q14145 KEAP1; UniProt Q15843 NEDD8; UniProt Q13618 CUL3; UniProt P62877 RBX1; UniProt Q16236 NFE2L2; UniProt P0CG48 UBC; InterPro IPR000608
- NLRP3 elicitors:NLRP3 oligomer:ASC:Procaspase1_complex: symbol csa78; levels 0-1; UniProt P29466 CASP1; UniProt Q9ULZ3 PYCARD
- SLC40A1:CP:Cu2+_complex: symbol csa12; levels 0-1; UniProt P00450 CP; UniProt Q9NP59 SLC40A1; CHEBI:29036
- CYBRD1:Heme_complex: symbol csa13; levels 0-1; fixed; UniProt Q53TN4 CYBRD1; CHEBI:30413
- ALAD:Zn2+_complex: symbol csa14; levels 0-1; fixed; UniProt P13716 ALAD; CHEBI:29105
- NLRP3 elicitors:NLRP3 oligomer:ASC_complex: symbol csa81; levels 0-1; UniProt Q9ULZ3 PYCARD; CHEBI:36080
- CUL3:RBX1_complex: symbol csa19; levels 0-1; fixed; UniProt Q13618 CUL3; UniProt P62877 RBX1
- SLC40A1:HEPH:Cu2+_complex: symbol csa22; levels 0-1; fixed; UniProt Q9BQS7 HEPH; UniProt Q9NP59 SLC40A1; CHEBI:28694
- TFRC:holoTF_complex_Cytosol: symbol csa27; levels 0-1; UniProt P02787 TF; CHEBI:29034; UniProt P02786 TFRC
- TFRC:holoTF_complex_Endosome Lumen: symbol csa29; levels 0-1; UniProt P02787 TF; CHEBI:29034; UniProt P02786 TFRC
- TFRC:TF_complex_Endosome Lumen: symbol csa30; levels 0-1; UniProt P02787 TF; UniProt P02786 TFRC
- TFRC:TF_complex_Cytosol: symbol csa31; levels 0-1; UniProt P02787 TF; UniProt P02786 TFRC
- Ubiquitin Ligase Complex_complex_Cytosol: symbol csa32; levels 0-1; UniProt Q14145 KEAP1; UniProt Q15843 NEDD8; UniProt Q13618 CUL3; UniProt P62877 RBX1; UniProt Q16236 NFE2L2; UniProt P0CG48 UBC; InterPro IPR000608
- HMBS:DIPY_complex: symbol csa15; levels 0-1; fixed; CHEBI:36319; UniProt P08397 HMBS
- Oxidized thioredoxin:TXNIP_complex: symbol csa68; levels 0-1; fixed; UniProt P10599 TXN; UniProt Q9H3M7 TXNIP
- NLRP3 elicitors:NLRP3 oligomer_complex: symbol csa80; levels 0-1; CHEBI:36080
- NLRP3:SUGT1:HSP90_complex: symbol csa72; levels 0-1; UniProt P08238 HSP90AB1; UniProt Q96P20 NLRP3; UniProt Q9Y2Z0 SUGT1
- Thioredoxin:TXNIP_complex: symbol csa69; levels 0-1; UniProt P10599 TXN; UniProt Q9H3M7 TXNIP
- Nf-KB Complex_complex: symbol csa101; levels 0-1; fixed; UniProt P19838 NFKB1; UniProt Q04206 RELA; UniProt Q00653 NFKB2
- BLVRA:Zn2+_complex: symbol csa21; levels 0-1; CHEBI:29805; UniProt P53004 BLVRA
- NLRP3 elicitors:NLRP3_complex: symbol csa79; levels 0-1; UniProt P05067 APP; UniProt P09616 hly; UniProt P08238 HSP90AB1; UniProt Q96P20 NLRP3; UniProt Q9Y2Z0 SUGT1; CHEBI:46661; CHEBI:16336; CHEBI:30563
- TXNIP:NLRP3_complex: symbol csa74; levels 0-1; UniProt Q9H3M7 TXNIP; UniProt Q96P20 NLRP3
- PSTPIP1 trimer:Pyrin trimer_complex: symbol csa83; levels 0-1; UniProt O15553 MEFV; UniProt O43586 PSTPIP1
- dsDNA:AIM2 oligomer_complex: symbol csa89; levels 0-1; CHEBI:36080
- dsDNA:AIM2 oligomer:ASC_complex: symbol csa87; levels 0-1; CHEBI:36080; UniProt Q9ULZ3 PYCARD
- Pyrin trimer_complex: symbol csa85; levels 0-1; fixed; UniProt O15553 MEFV
- dsDNA:AIM2_complex: symbol csa86; levels 0-1; CHEBI:16991; UniProt O14862 AIM2
- Pyrin trimer:ASC_complex: symbol csa88; levels 0-1; UniProt O15553 MEFV; UniProt Q9ULZ3 PYCARD
- dsDNA:AIM2 oligomer:ASC:Procaspase-1_complex: symbol csa90; levels 0-1
- Ferritin_complex: symbol csa11; levels 0-1; UniProt P02794 FTH1
- ALB/BIL_complex: symbol csa3; levels 0-1; UniProt P02768 ALB; CHEBI:16990
- Caspase-1 Tetramer_complex: symbol csa93; levels 0-1; UniProt P29466 CASP1
- CASP1(120-197):CASP1(317-404)_complex: symbol csa94; levels 0-1; UniProt P29466 CASP1
- PPO:FAD_complex: symbol csa17; levels 0-1; fixed; CHEBI:16238; UniProt P50336 PPOX
- MAF: symbol sa5; levels 0-1; fixed; UniProt O75444 MAF
- NRF2_empty: symbol sa6; levels 0-1; fixed; UniProt Q16236 NFE2L2
- Panhematin_drug: symbol sa20; levels 0-1; fixed; CHEBI:50385
- Heme_simple_molecule_Cytosol: symbol sa21; levels 0-1; CHEBI:30413
- Biliverdin_simple_molecule: symbol sa22; levels 0-1; CHEBI:17033
- Heme_simple_molecule_Mitochondrial Matrix: symbol sa23; levels 0-1; CHEBI:30413
- O2_simple_molecule_Cytosol: symbol sa24; levels 0-1; fixed; CHEBI:15379
- NADPH_simple_molecule_Cytosol: symbol sa25; levels 0-1; fixed; CHEBI:16474
- H2O_simple_molecule_Cytosol: symbol sa26; levels 0-1; CHEBI:15377
- NADP+_simple_molecule_Cytosol: symbol sa27; levels 0-1; CHEBI:18009
- Fe2+_ion_Cytosol: symbol sa28; levels 0-1; CHEBI:29033
- HMOX1_Cytosol: symbol sa29; levels 0-1; UniProt P09601 HMOX1
- FLVCR1-2: symbol sa30; levels 0-1; fixed; UniProt Q9Y5Y0 FLVCR1
- CO_simple_molecule: symbol sa31; levels 0-1; CHEBI:17245
- Bilirubin_simple_molecule: symbol sa32; levels 0-1; CHEBI:16990
- NADPH_simple_molecule_Cytosol: symbol sa33; levels 0-1; fixed; CHEBI:16474
- NADP+_simple_molecule_Cytosol: symbol sa34; levels 0-1; CHEBI:18009
- BLVRB: symbol sa36; levels 0-1; UniProt P30043 BLVRB
- ABCC1: symbol sa39; levels 0-1; UniProt P02768 ALB
- NRF2_phosphorylated_Nucleus: symbol sa43; levels 0-1; UniProt Q16236 NFE2L2
- BACH1: symbol sa44; levels 0-1; UniProt O14867 BACH1; GeneID 571
- miRNA-155_rna: symbol sa48; levels 0-1; fixed; GeneID 406947
- HMOX1_rna: symbol sa50; levels 0-1; GeneID 3162
- FECH: symbol sa53; levels 0-1; UniProt P22830 FECH
- PRIN9_simple_molecule_Mitochondrial Matrix: symbol sa54; levels 0-1; CHEBI:15430
- Fe2+_ion_Mitochondrial Matrix: symbol sa55; levels 0-1; fixed; CHEBI:29033
- Pb2+_ion: symbol sa56; levels 0-1; fixed; CHEBI:27889
- H+_ion_Mitochondrial Matrix: symbol sa57; levels 0-1; CHEBI:15378
- SUCC-CoA_simple_molecule: symbol sa65; levels 0-1; fixed; CHEBI:57292
- H+_ion_Mitochondrial Matrix: symbol sa67; levels 0-1; fixed; CHEBI:15378
- Gly_simple_molecule: symbol sa68; levels 0-1; fixed; CHEBI:57305
- dALA_simple_molecule_Mitochondrial Matrix: symbol sa69; levels 0-1; CHEBI:356416
- CO2_simple_molecule_Mitochondrial Matrix: symbol sa70; levels 0-1; CHEBI:16526
- CoA-SH_simple_molecule: symbol sa71; levels 0-1; CHEBI:15346
- dALA_simple_molecule_Cytosol: symbol sa72; levels 0-1; CHEBI:356416
- KEAP1: symbol sa78; levels 0-1; fixed; UniProt Q14145 KEAP1
- PBG_simple_molecule: symbol sa101; levels 0-1; CHEBI:58126
- H2O_simple_molecule_Cytosol: symbol sa103; levels 0-1; CHEBI:15377
- H+_ion_Cytosol: symbol sa104; levels 0-1; CHEBI:15378
- HMBL_simple_molecule: symbol sa105; levels 0-1; CHEBI:57845
- H2O_simple_molecule_Cytosol: symbol sa106; levels 0-1; fixed; CHEBI:15377
- NH4+_ion: symbol sa107; levels 0-1; CHEBI:28938
- URO3_simple_molecule: symbol sa111; levels 0-1; CHEBI:15437
- UROS: symbol sa112; levels 0-1; fixed; UniProt P10746 UROS
- COPRO3_simple_molecule_Cytosol: symbol sa113; levels 0-1; CHEBI:15439
- UROD: symbol sa114; levels 0-1; fixed; UniProt P06132 UROD
- COPRO3_simple_molecule_Mitochondrion: symbol sa115; levels 0-1; CHEBI:15439
- PPGEN9_simple_molecule: symbol sa116; levels 0-1; CHEBI:15435
- PRIN9_simple_molecule_Mitochondrion: symbol sa117; levels 0-1; CHEBI:15430
- CPOX: symbol sa118; levels 0-1; fixed; UniProt P36551 CPOX
- O2_simple_molecule_Mitochondrion: symbol sa121; levels 0-1; fixed; CHEBI:15379
- CO2_simple_molecule_Mitochondrion: symbol sa122; levels 0-1; CHEBI:16526
- H2O2_simple_molecule_Mitochondrion: symbol sa123; levels 0-1; CHEBI:16240
- O2_simple_molecule_Mitochondrion: symbol sa124; levels 0-1; fixed; CHEBI:15379
- H2O2_simple_molecule_Mitochondrion: symbol sa125; levels 0-1; CHEBI:16240
- Dimethly fumarate_drug: symbol sa126; levels 0-1; fixed; CHEBI:76004
- Ferroptosis_phenotype: symbol sa127; levels 0-1; GO:0097707
- Poly-unsaturated fatty acid_simple_molecule: symbol sa128; levels 0-1; fixed; CHEBI:26208
- Lipid Peroxide_simple_molecule: symbol sa130; levels 0-1; CHEBI:61051
- Fe2+_ion_default_compartment: symbol sa135; levels 0-1; CHEBI:29033
- O2_simple_molecule_Cytosol: symbol sa136; levels 0-1; fixed; CHEBI:15379
- H+_ion_Cytosol: symbol sa137; levels 0-1; fixed; CHEBI:15378
- Fe3+_ion_default_compartment: symbol sa138; levels 0-1; CHEBI:29034
- SLC40A1_rna: symbol sa140; levels 0-1; GeneID 30061
- NCOA4: symbol sa141; levels 0-1; fixed; UniProt Q13772 NCOA4
- FTH1_rna: symbol sa144; levels 0-1; GeneID 2495
- FTL_rna: symbol sa145; levels 0-1; GeneID 2512
- FECH_rna: symbol sa147; levels 0-1; GeneID 2235
- BLVRA_rna: symbol sa150; levels 0-1; GeneID 644
- BLVRB_rna: symbol sa151; levels 0-1; GeneID 645
- Fe(3+)O(OH)_simple_molecule: symbol sa152; levels 0-1; CHEBI:78619
- O2_simple_molecule_default_compartment: symbol sa156; levels 0-1; fixed; CHEBI:15379
- H+_ion_default_compartment: symbol sa157; levels 0-1; fixed; CHEBI:15378
- H2O_simple_molecule_default_compartment: symbol sa158; levels 0-1; CHEBI:15377
- Fe2+_ion_default_compartment: symbol sa162; levels 0-1; CHEBI:29033
- SLC11A2: symbol sa164; levels 0-1; fixed; UniProt P49281 SLC11A2
- Reactive Oxygen Species_simple_molecule_Cytosol: symbol sa165; levels 0-1; CHEBI:26523
- Lipid alcohol_simple_molecule: symbol sa166; levels 0-1; CHEBI:24026
- GPX4: symbol sa167; levels 0-1; fixed; UniProt P36969 GPX4
- HMOX1_Cytosol: symbol sa168; levels 0-1; UniProt P09601 HMOX1
- SARS-CoV-2 Orf3a: symbol sa169; levels 0-1; fixed; UniProt P0DTC3
- Orf9c: symbol sa171; levels 0-1; fixed
- CAND1: symbol sa189; levels 0-1; fixed; UniProt Q86VP6 CAND1
- PKC: symbol sa190; levels 0-1; fixed; InterPro IPR012233
- NRF2_phosphorylated_Cytosol: symbol sa3; levels 0-1; UniProt Q16236 NFE2L2
- e-_ion_default_compartment: symbol sa195; levels 0-1; fixed; CHEBI:10545
- FLVCR1-1: symbol sa196; levels 0-1; fixed; UniProt Q9Y5Y0 FLVCR1
- Heme_simple_molecule_default_compartment: symbol sa197; levels 0-1; CHEBI:30413
- ABCG2: symbol sa198; levels 0-1; fixed; UniProt Q9UNQ0 ABCG2
- ATP_simple_molecule: symbol sa203; levels 0-1; fixed; CHEBI:30616
- ADP_simple_molecule: symbol sa204; levels 0-1; CHEBI:456216
- Pi_simple_molecule: symbol sa205; levels 0-1; CHEBI:18367
- H2O_simple_molecule_Cytosol: symbol sa206; levels 0-1; fixed; CHEBI:15377
- H2O_simple_molecule_default_compartment: symbol sa211; levels 0-1; CHEBI:15377
- H+_ion_default_compartment: symbol sa212; levels 0-1; fixed; CHEBI:15378
- O2_simple_molecule_default_compartment: symbol sa213; levels 0-1; fixed; CHEBI:15379
- Transferrin: symbol sa214; levels 0-1; UniProt P02787 TF
- Fe3+_ion_Endosome Lumen: symbol sa229; levels 0-1; CHEBI:29034
- Fe2+_ion_Endosome Lumen: symbol sa238; levels 0-1; CHEBI:29033
- Fe2+_ion_Cytosol: symbol sa240; levels 0-1; CHEBI:29033
- MCOLN1: symbol sa241; levels 0-1; fixed; UniProt Q9GZU1 MCOLN1
- e-_ion_Endosome Lumen: symbol sa242; levels 0-1; fixed; CHEBI:10545
- STEAP3: symbol sa243; levels 0-1; fixed; UniProt Q658P3 STEAP3
- NRF2_ubiquitinated: symbol sa249; levels 0-1
- NLRP3: symbol sa362; levels 0-1; UniProt Q96P20 NLRP3
- TXNIP: symbol sa363; levels 0-1; UniProt Q9H3M7 TXNIP
- TXN: symbol sa364; levels 0-1; fixed; UniProt P10599 TXN
- 2xHC-TXN: symbol sa366; levels 0-1; UniProt P10599 TXN
- NLRP3_rna: symbol sa367; levels 0-1; GeneID 114548
- ASC: symbol sa375; levels 0-1; fixed; UniProt Q9ULZ3 PYCARD
- proCaspase-1: symbol sa376; levels 0-1; fixed; UniProt P29466 CASP1
- PSTPIP1: symbol sa377; levels 0-1; fixed; UniProt O43586 PSTPIP1
- Double Strand DNA_simple_molecule: symbol sa378; levels 0-1; fixed; CHEBI:16991
- AIM2: symbol sa379; levels 0-1; fixed; UniProt O14862 AIM2
- CTSG: symbol sa381; levels 0-1; fixed; UniProt P08311 CTSG
- CASP1(1-119): symbol sa382; levels 0-1; UniProt P29466 CASP1
- CASP1(298-316): symbol sa385; levels 0-1; UniProt P29466 CASP1
- proIL-1B(1-116): symbol sa460; levels 0-1; UniProt P01584 IL1B
- proIL-18(1-36): symbol sa461; levels 0-1; UniProt Q14116 IL18
- proIL-1B: symbol sa462; levels 0-1; fixed; UniProt P01584 IL1B
- proIL-18: symbol sa463; levels 0-1; fixed; UniProt Q14116 IL18
- IL-1B_Cytosol: symbol sa464; levels 0-1; UniProt P01584 IL1B
- IL-18_Cytosol: symbol sa465; levels 0-1; UniProt Q14116 IL18
- IL-1B_default_compartment: symbol sa466; levels 0-1; UniProt P01584 IL1B
- IL-18_default_compartment: symbol sa467; levels 0-1; UniProt Q14116 IL18
- SARS Orf3a: symbol sa469; levels 0-1; fixed; UniProt P59632
- SARS E: symbol sa471; levels 0-1; fixed; UniProt P59637 E
- Reactive Oxygen Species_simple_molecule_Cytosol: symbol sa493; levels 0-1; fixed; CHEBI:26523
- NLRP3 Elicitor Small Molecules_simple_molecule: symbol sa494; levels 0-1; fixed; CHEBI:46661; CHEBI:16336; CHEBI:30563
- NLRP3 Elicitor Proteins: symbol sa495; levels 0-1; fixed; UniProt P05067 APP; UniProt P09616 hly
- Reactive Oxygen Species_simple_molecule_Cytosol: symbol sa524; levels 0-1; CHEBI:26523

Logical rules
- Nrf2/Maf_complex: level 1 if sa43 = 1 and sa5 = 1; otherwise 0
   inputs: NRF2_phosphorylated_Nucleus (activates), MAF (activates)
   PMID 31827672, PMID 29717933
- BACH1/Maf_complex: level 1 if sa5 = 1 and sa44 = 1; otherwise 0
   inputs: MAF (activates), BACH1 (activates)
   PMID 28082120
   https://www.sciencedirect.com/science/article/pii/S0002944016305326
- Ubiquitin Ligase Complex_complex_Cytosol (csa8): level 1 if sa189 = 0 or csa19 = 1 or sa6 = 1 and sa78 = 1 and sa126 = 0; otherwise 0
   inputs: CAND1 (inhibits), CUL3:RBX1_complex (activates), NRF2_empty (activates), KEAP1 (activates), Dimethly fumarate_drug (inhibits)
   PMID 20486766, PMID 31692987, PMID 15572695, PMID 20486766, PMID 31692987, PMID 16449638
- Ubiquitin Ligase Complex_complex_Cytosol (csa10): level 1 if csa8 = 1; otherwise 0
   inputs: Ubiquitin Ligase Complex_complex_Cytosol (csa8) (activates)
   PMID 20486766, PMID 31692987, PMID 15572695
   https://www.ncbi.nlm.nih.gov/pmc/articles/PMC2966484/figure/f5/
- NLRP3 elicitors:NLRP3 oligomer:ASC:Procaspase1_complex: level 1 if csa81 = 1 and sa376 = 1; otherwise 0
   inputs: NLRP3 elicitors:NLRP3 oligomer:ASC_complex (activates), proCaspase-1 (activates)
   https://identifiers.org/reactome:R-HSA-844612.2
- SLC40A1:CP:Cu2+_complex: level 1 if sa140 = 1; otherwise 0
   inputs: SLC40A1_rna (activates)
- NLRP3 elicitors:NLRP3 oligomer:ASC_complex: level 1 if csa80 = 1 and sa375 = 1 or csa78 = 1 and sa381 = 1; otherwise 0
   inputs: NLRP3 elicitors:NLRP3 oligomer_complex (activates), ASC (activates), NLRP3 elicitors:NLRP3 oligomer:ASC:Procaspase1_complex (activates), CTSG (activates)
   https://identifiers.org/reactome:R-HSA-844610.2 https://identifiers.org/reactome:R-HSA-448678.3
- TFRC:holoTF_complex_Cytosol: level 1 if csa31 = 1 or sa138 = 1 and sa214 = 1; otherwise 0
   inputs: TFRC:TF_complex_Cytosol (activates), Fe3+_ion_default_compartment (activates), Transferrin (activates)
   https://identifiers.org/reactome:R-HSA-917987.1 https://identifiers.org/reactome:R-HSA-917839.1 https://identifiers.org/reactome:R-HSA-917888.2
- TFRC:holoTF_complex_Endosome Lumen: level 1 if csa27 = 1; otherwise 0
   inputs: TFRC:holoTF_complex_Cytosol (activates)
   https://identifiers.org/reactome:R-HSA-917807.2
- TFRC:TF_complex_Endosome Lumen: level 1 if csa29 = 1; otherwise 0
   inputs: TFRC:holoTF_complex_Endosome Lumen (activates)
   https://identifiers.org/reactome:R-HSA-917835.1
- TFRC:TF_complex_Cytosol: level 1 if csa30 = 1; otherwise 0
   inputs: TFRC:TF_complex_Endosome Lumen (activates)
   https://identifiers.org/reactome:R-HSA-917814.1
- Ubiquitin Ligase Complex_complex_Cytosol (csa32): level 1 if csa10 = 1; otherwise 0
   inputs: Ubiquitin Ligase Complex_complex_Cytosol (csa10) (activates)
- NLRP3 elicitors:NLRP3 oligomer_complex: level 1 if csa79 = 1; otherwise 0
   inputs: NLRP3 elicitors:NLRP3_complex (activates)
   https://identifiers.org/reactome:R-HSA-1296421.1
- NLRP3:SUGT1:HSP90_complex: level 1 if sa495 = 1 and csa72 = 1 or sa494 = 1 and csa72 = 1 or (csa74 = 1 or sa471 = 1 or sa469 = 1 or sa524 = 1) and sa362 = 1; otherwise 0
   inputs: NLRP3 Elicitor Proteins (activates), NLRP3:SUGT1:HSP90_complex (activates), NLRP3 Elicitor Small Molecules_simple_molecule (activates), NLRP3 (activates), TXNIP:NLRP3_complex (activates), SARS E (activates), SARS Orf3a (activates), Reactive Oxygen Species_simple_molecule_Cytosol (sa524) (activates)
   PMID 29789363, PMID 26331680
   https://identifiers.org/reactome:R-HSA-873951.2 https://identifiers.org/reactome:R-HSA-874087.2 https://identifiers.org/reactome:R-HSA-844440.2 https://identifiers.org/reactome:R-HSA-1306876.2
- Thioredoxin:TXNIP_complex: level 1 if sa363 = 1 and sa364 = 1; otherwise 0
   inputs: TXNIP (activates), TXN (activates)
   https://identifiers.org/reactome:R-HSA-1250264.2
- BLVRA:Zn2+_complex: level 1 if sa150 = 1; otherwise 0
   inputs: BLVRA_rna (activates)
- NLRP3 elicitors:NLRP3_complex: level 1 if sa494 = 1 and csa72 = 1 or sa495 = 1 and csa72 = 1; otherwise 0
   inputs: NLRP3 Elicitor Small Molecules_simple_molecule (activates), NLRP3:SUGT1:HSP90_complex (activates), NLRP3 Elicitor Proteins (activates)
   https://identifiers.org/reactome:R-HSA-1306876.2 https://identifiers.org/reactome:R-HSA-844440.2
- TXNIP:NLRP3_complex: level 1 if sa362 = 1 and sa363 = 1; otherwise 0
   inputs: NLRP3 (activates), TXNIP (activates)
   https://identifiers.org/reactome:R-HSA-1250272.3
- PSTPIP1 trimer:Pyrin trimer_complex: level 1 if csa85 = 1 and sa377 = 1; otherwise 0
   inputs: Pyrin trimer_complex (activates), PSTPIP1 (activates)
   https://identifiers.org/reactome:R-HSA-879221.2
- dsDNA:AIM2 oligomer_complex: level 1 if csa86 = 1; otherwise 0
   inputs: dsDNA:AIM2_complex (activates)
   https://identifiers.org/reactome:R-HSA-874079.1
- dsDNA:AIM2 oligomer:ASC_complex: level 1 if csa89 = 1 and sa375 = 1; otherwise 0
   inputs: dsDNA:AIM2 oligomer_complex (activates), ASC (activates)
   https://identifiers.org/reactome:R-HSA-844620.1
- dsDNA:AIM2_complex: level 1 if sa378 = 1 and sa379 = 1; otherwise 0
   inputs: Double Strand DNA_simple_molecule (activates), AIM2 (activates)
   https://identifiers.org/reactome:R-HSA-844619.1
- Pyrin trimer:ASC_complex: level 1 if sa375 = 1 and csa85 = 1; otherwise 0
   inputs: ASC (activates), Pyrin trimer_complex (activates)
   https://identifiers.org/reactome:R-HSA-877361.2